Subunit: KCNK6
Organism: Homo sapiens

Complexes listed under this subunit:
KCNK6 x2 [PDB; PDB:9mel, PDB:9mek]